Compound: alpha-D-Galactosamine 1-phosphate
KEGG compound C22029

Properties:
  Formula: C6H14NO8P
  Exact mass: 259.0457
  Mol weight: 259.15

Reactions:
  D-Galactosamine 6-phosphate <=> alpha-D-Galactosamine 1-phosphate (R12221, EC 5.4.2.13)
  Acetyl-CoA + alpha-D-Galactosamine 1-phosphate <=> CoA + N-Acetyl-alpha-D-galactosamine 1-phosphate (R12242, EC 2.3.1.276)

Pathways:
  Amino sugar and nucleotide sugar metabolism (map00520)
  Metabolic pathways (map01100)
  Biosynthesis of nucleotide sugars (map01250)

Modules:
  UDP-GalNAc biosynthesis, Fru-6P => UDP-GalNAc (M01002)

Cross-references:
  PubChem: 384585089
